Relations of Homo sapiens PCYT2 in KEGG, through Pathway Commons
Pathway Commons derived these pairs by rule from the database's reactions. Any PMIDs belong to those reactions, and may not test the pair.

PCYT2 catalyses a step that precedes the step catalysed by ENTPD3.